Organism: Homo sapiens

Complexes listed under this subunit:
1. [this subunit] x4 [PDB; PDB:8ybc]

Subunit: GOLM1